Protein: RHOA (ras homolog family member A)
Organism: Homo sapiens
Source: PhosphoSitePlus regulatory sites
Protein type: G protein; G protein, monomeric; G protein, monomeric, Rho; Motility/polarity/chemotaxis; Oncoprotein
UniProt: P61586

Modified sites with a known effect (7):
- Y34 phosphorylation: KDQFPEVyVPTVFEN | domain Ras | function: molecular association, regulation; activity, inhibited | process: cytoskeletal reorganization; signaling pathway regulation | protein binding: PKN1 (disrupted); PKN2 (disrupted); Diaphanous-1 (disrupted); RTKN (disrupted); ROCK2 (disrupted); DAAM1 (disrupted); ROCK1 (disrupted) | note: phosphorylation of this site inhibits binding of RhoA to cellular effectors; phosphorylation of this site inhibits F-actin formation | PMID 23027962
- Y42 phosphorylation: VPTVFENyVADIEVD | domain Ras | function: protein degradation; molecular association, regulation; ubiquitination; intracellular localization | process: carcinogenesis, inhibited; cell motility, induced; cell growth, induced; transcription, induced; signaling pathway regulation | protein binding: VAV2 (induced); IKKG (induced); ROCK1 (induced); RhoGDI alpha (disrupted); ROCK1 (disrupted); CTNNB1 (induced); NFkB-p65 (induced); ROCK2 (induced) | other binding: DNA (induced) | PMID 28712859; 31056743; 31973815; 33388549; 38136210
- Y66 phosphorylation: DTAGQEDyDRLRPLS | domain Ras | function: molecular association, regulation; activity, inhibited | process: cytoskeletal reorganization; signaling pathway regulation | protein binding: PKN1 (disrupted); PKN2 (disrupted); Diaphanous-1 (disrupted); RTKN (disrupted); ROCK2 (disrupted); DAAM1 (disrupted); ROCK1 (disrupted) | note: phosphorylation of this site inhibits binding of RhoA to cellular effectors; phosphorylation of this site inhibits F-actin formation | PMID 23027962
- S88 phosphorylation: LMCFSIDsPDSLENI | domain Ras | function: activity, induced; intracellular localization | process: cytoskeletal reorganization | protein binding: ROCK1 (induced) | note: enhanced actin stress fiber formation, distributed in the cytoplasm with or without EGF stimulation | PMID 26816343
- T100 phosphorylation: ENIPEKWtPEVKHFC | domain Ras | function: activity, induced; intracellular localization | process: cytoskeletal reorganization | protein binding: ROCK1 (induced) | note: enhanced actin stress fiber formation, distributed in the cytoplasm with or without EGF stimulation | PMID 26816343
- K135 ubiquitylation: RRELAKMkQEPVKPE | domain Ras | function: protein degradation | PMID 23871831
- S188 phosphorylation: ARRGKKKsGCLVL__ | function: protein stabilization; molecular association, regulation; enzymatic activity, inhibited; intracellular localization; activity, inhibited; phosphorylation | process: cell differentiation, induced; cell motility, induced; apoptosis, inhibited; cytoskeletal reorganization; endocytosis, inhibited | protein binding: KRas iso2 (induced); PKN1 (induced); RhoGDI alpha (induced); ROCK1 (disrupted); Diaphanous-1 (induced) | note: induces AKT phosphorylation, inhibits MLC phosphorylation | PMID 11162591; 12654918; 15890975; 16109481; 20591975; 21572420; 34088899; 34497151; 34551282; 37865646
